A lipid-related gene of Caenorhabditis elegans (LIPID MAPS Proteome Database).

EC Number: 2.4.1.267
KEGG pathways: Metabolic pathways; N-Glycan biosynthesis
Reactome pathways: Asparagine N-linked glycosylation; Biosynthesis of the N-glycan precursor (dolichol lipid-linked oligosaccharide, LLO) and transfer to a nascent protein; Metabolism of proteins; Post-translational protein modification
GO function: transferase activity, transferring hexosyl groups (IEA)
GO process: protein glycosylation (IEA)
GO component: endoplasmic reticulum membrane (IEA); integral component of membrane (IEA)
Domains: Glycosyl transferase, ALG6/ALG8

This is algn-6, Protein C08B11.8 (Caenorhabditis elegans).